Molecular Biomarkers of Vestibular Schwannoma Growth: Progress and Prospects
Potential Molecular Biomarkers of Vestibular Schwannoma Growth: Progress and Prospects. Yu Zhang, et al. Front Oncol. 2021;11:731441. PMC8503266, F2

Schematic diagram of merlin and Hippo pathway signaling. On the one hand, merlin initiates the Hippo pathway by directly activating mammalian STE20-like protein (MST1/2), which in turn phosphorylates large tumor suppressor homolog 1/2 (LATS1/2), or by recruiting LATS 1/2 to the plasma membrane for phosphorylation by MST1/2 kinases. The activated LATS1/2 directly phosphorylates Yes-associated protein (YAP) at Ser397 and transcriptional coactivator with PDZ-binding motif (TAZ) at Ser311, priming the neighboring phosphodegron motif for phosphorylation by CK1δ/ϵ kinases and multi-level control of YAP/TAZ levels. In parallel, merlin also translocates to the nucleus and blocks the activity of the nuclear E3 ubiquitin ligase CRL4DCAF1, which promotes the ubiquitylation of LATS1/2 to activate YAP. In merlin-deficient cells, YAP/TAZ accumulates in the nucleus and forms hybrid transcription factors with TEA domain (TEAD) family proteins to promote the transcription of pro-proliferative genes, including PTGS2 and miR-29. PTGS2 encodes cyclooxygenase-2 (COX-2) that catalyzes the conversion of arachidonic acid (AA) to prostaglandin E-2 (PGE-2), thus promoting PGE-2 mediated MAPK, ERK, PI3K pathway. By inducing miR-29, YAP can also inhibit the translation of phosphatase and tensin homolog (PTEN), a broadly downregulated tumor suppressor in vestibular schwannoma.

Text mining of the figure suggests these Homo sapiens genes: LATS2, LATS1, MST1, SAV1, MOB1A, PTGS2, MT-CO2, PTEN
Text mining of the figure suggests these Mus musculus genes: Lats2, Lats1, Mst1, Sav1, Mob1a, Ptgs2, mt-Co2, Pten
